gntR regulon
Escherichia coli str. K-12 substr. MG1655, Abasy Atlas

Regulator gene: b3438, DNA-binding transcriptional repressor GntR

Repressed targets (12):
- gntK (b3437), GntK: strong evidence
- eda (b1850), Eda: strong evidence
- idnK (b4268), D-gluconate kinase, thermosensitive: weak evidence
- edd (b1851), phosphogluconate dehydratase: strong evidence
- idnT (b4265), L-idonate / 5-ketogluconate / gluconate transporter IdnT: weak evidence
- idnR (b4264), IdnR transcriptional regulator: weak evidence
- idnO (b4266), 5-keto-D-gluconate 5-reductase: weak evidence
- gntX (b3413), protein involved in utilization of DNA as a carbon source: weak evidence
- nfuA (b3414), iron-sulfur cluster scaffold protein: weak evidence
- idnD (b4267), L-idonate 5-dehydrogenase: weak evidence
- gntU (b4476), gluconate transporter GntU: strong evidence
- gntT (b3415), gluconate transporter GntT: strong evidence
